L-methionine biosynthesis via de novo pathway in Rhodopseudomonas palustris

Class: Amino-acid biosynthesis

Sub-pathway: O-succinyl-L-homoserine from L-homoserine
Step 1 of 1: Homoserine O-succinyltransferase, gene metAS, UniProt A0A1D3PCI9, EC 2.3.1.46
  L-homoserine + succinyl-CoA = O-succinyl-L-homoserine + CoA [RHEA:22008] PMID:28581482
  Location: Cytoplasm
  Evidence for the pathway: by sequence model
